diclazuril
Rattus norvegicus, Comparative Toxicogenomics Database, MeSH C057884

Effects on cell and tissue processes:
- diclazuril inhibits the reaction [Triiodothyronine results in increased positive regulation of DNA-binding transcription factor activity], in Pituitary Gland, Cell Line, Tumor (PMID 31566444)
